ModelSEED model template for mycobacteria. Each reaction is followed by the functional roles that bring it into a model.

NADPH + O2 + H+ + Naphthalene <=> H2O + NADP + (1R,2S)-Naphthalene epoxide (rxn04807; conditional)
  requires: unspecific monooxygenase (EC 1.14.14.1)
GSH + (1R,2S)-Naphthalene epoxide <=> (1R)-Hydroxy-(2R)-glutathionyl-1,2-dihydronaphthalene (rxn04809; conditional)
NADPH + O2 + H+ + Naphthalene <=> H2O + NADP + (1S,2R)-Naphthalene epoxide (rxn04808; conditional)
  requires: unspecific monooxygenase (EC 1.14.14.1)
GSH + (1S,2R)-Naphthalene epoxide <=> (1R)-Glutathionyl-(2R)-hydroxy-1,2-dihydronaphthalene (rxn04810; conditional)
NADPH + O2 + H+ + 1-Nitronaphthalene <=> H2O + NADP + 1-Nitronaphthalene-7,8-oxide (rxn04828; conditional)
  requires: unspecific monooxygenase (EC 1.14.14.1)
GSH + 1-Nitronaphthalene-7,8-oxide <=> 1-Nitro-7-hydroxy-8-glutathionyl-7,8-dihydronaphthalene (rxn04830; conditional)
NADPH + O2 + H+ + 1-Nitronaphthalene <=> H2O + NADP + 1-Nitronaphthalene-5,6-oxide (rxn04829; conditional)
  requires: unspecific monooxygenase (EC 1.14.14.1)
GSH + 1-Nitronaphthalene-5,6-oxide <=> 1-Nitro-5-hydroxy-6-glutathionyl-5,6-dihydronaphthalene (rxn04832; conditional)
NADPH + O2 + H+ + Bromobenzene <=> H2O + NADP + Bromobenzene-3,4-oxide (rxn04869; conditional)
  requires: unspecific monooxygenase (EC 1.14.14.1)
GSH + Bromobenzene-3,4-oxide <=> 3,4-Dihydro-3-hydroxy-4-S-glutathionyl bromobenzene (rxn04872; conditional)
NADPH + O2 + H+ + Bromobenzene <=> H2O + NADP + Bromobenzene-2,3-oxide (rxn04871; conditional)
  requires: unspecific monooxygenase (EC 1.14.14.1)
GSH + Bromobenzene-2,3-oxide <=> 2,3-Dihydro-2-S-glutathionyl-3-hydroxy bromobenzene (rxn04873; conditional)
Bromobenzene-3,4-oxide <=> 4-Bromophenol (rxn04876; gapfilling)
H2O + Bromobenzene-3,4-oxide <=> Bromobenzene-3,4-dihydrodiol (rxn04874; conditional)
  requires: microsomal epoxide hydrolase (EC 3.3.2.9)
Bromobenzene-2,3-oxide <=> 2-Bromophenol (rxn04877; gapfilling)
H2O + Bromobenzene-2,3-oxide <=> Bromobenzene-2,3-dihydrodiol (rxn04875; conditional)
  requires: microsomal epoxide hydrolase (EC 3.3.2.9)
NADPH + O2 + H+ + 4-Bromophenol <=> H2O + NADP + 4-Bromophenol-2,3-epoxide (rxn04878; conditional)
  requires: unspecific monooxygenase (EC 1.14.14.1)
4-Bromophenol-2,3-epoxide <=> 4-Bromocatechol (rxn04879; gapfilling)
NADPH + O2 + H+ + Benzpyrene <=> H2O + NADP + Benzo[a]pyrene-9,10-oxide (rxn04882; conditional)
  requires: unspecific monooxygenase (EC 1.14.14.1)
NADPH + O2 + H+ + Benzpyrene <=> H2O + NADP + Benzo[a]pyrene-7,8-oxide (rxn04883; conditional)
  requires: unspecific monooxygenase (EC 1.14.14.1)
H2O + Benzo[a]pyrene-7,8-oxide <=> Benzo[a]pyrene-7,8-diol (rxn04885; conditional)
  requires: microsomal epoxide hydrolase (EC 3.3.2.9)
GSH + Benzo[a]pyrene-7,8-diol <=> H2O + 7,8-Dihydro-7-hydroxy-8-S-glutathionyl-benzo[a]pyrene (rxn04887; conditional)
GSH + Benzo[a]pyrene-cis-7,8-dihydrodiol <=> H2O + 7,8-Dihydro-7-hydroxy-8-S-glutathionyl-benzo[a]pyrene (rxn15652; gapfilling)
NADPH + O2 + H+ + Benzpyrene <=> H2O + NADP + Benzo[a]pyrene-4,5-oxide (rxn04884; conditional)
  requires: unspecific monooxygenase (EC 1.14.14.1)
GSH + Benzo[a]pyrene-4,5-oxide <=> 4,5-Dihydro-4-hydroxy-5-S-glutathionyl-benzo[a]pyrene (rxn04886; conditional)
Benzo[a]pyrene-9,10-oxide <=> 9-Hydroxybenzo[a]pyrene (rxn04889; gapfilling)
NADPH + O2 + H+ + 9-Hydroxybenzo[a]pyrene <=> H2O + NADP + 9-Hydroxybenzo[a]pyrene-4,5-oxide (rxn04890; conditional)
  requires: unspecific monooxygenase (EC 1.14.14.1)
NADPH + O2 + H+ + Vinylidene chloride <=> H2O + NADP + 2,2-Dichloroacetaldehyde (rxn04891; conditional)
  requires: unspecific monooxygenase (EC 1.14.14.1)
GSH + 2,2-Dichloroacetaldehyde <=> S-(2,2-Dichloro-1-hydroxy)ethyl glutathione (rxn04894; conditional)
NADPH + O2 + H+ + Vinylidene chloride <=> H2O + NADP + 2,2-Dichlorooxirane (rxn04892; conditional)
  requires: unspecific monooxygenase (EC 1.14.14.1)
GSH + 2,2-Dichlorooxirane <=> H+ + Cl- + 2-(S-Glutathionyl)acetyl chloride (rxn04895; conditional)
GSH + 2-(S-Glutathionyl)acetyl chloride <=> H+ + Cl- + 2-(S-Glutathionyl)acetyl glutathione (rxn07181; conditional)
H2O + 2-(S-Glutathionyl)acetyl glutathione <=> GSH + H+ + 2-S-Glutathionyl acetate (rxn04927; gapfilling)
NADPH + O2 + H+ + Vinylidene chloride <=> H2O + NADP + Chloroacetyl chloride (rxn04893; conditional)
  requires: unspecific monooxygenase (EC 1.14.14.1)
GSH + Chloroacetyl chloride <=> H+ + Cl- + S-(2-Chloroacetyl)glutathione (rxn04896; conditional)
H2O + 2,2-Dichloroacetaldehyde <=> 2,2-Dichloro-1,1-ethanediol (rxn04898; gapfilling)
NADPH + O2 + H+ + TCE <=> H2O + NADP + TCE epoxide (rxn04901; conditional)
  requires: unspecific monooxygenase (EC 1.14.14.1)
TCE epoxide <=> Dichloroacetyl chloride (rxn04905; gapfilling)
NADPH + O2 + H+ + TCE <=> H2O + NADP + Chloral (rxn04902; conditional)
  requires: unspecific monooxygenase (EC 1.14.14.1)
GSH + TCE <=> H+ + Cl- + DCVG (rxn04903; conditional)
H2O + Chloral <=> Chloral hydrate (rxn04904; gapfilling)
NAD + Chloral hydrate <=> NADH + 2 H+ + Trichloroacetate (rxn04907; conditional)
NADH + H+ + Chloral hydrate <=> H2O + NAD + Trichloroethanol (rxn04908; conditional)
  requires: alcohol dehydrogenase (EC 1.1.1.1)
UDPglucuronate + Trichloroethanol <=> UDP + H+ + Urochloralic acid (rxn04909; conditional)
NADPH + O2 + 1,2-Dibromoethane <=> H2O + NADP + HBr + 2-Bromoacetaldehyde (rxn04915; conditional)
  requires: unspecific monooxygenase (EC 1.14.14.1)
GSH + 2-Bromoacetaldehyde <=> H+ + HBr + S-(Formylmethyl)glutathione (rxn04919; conditional)
GSH + 1,2-Dibromoethane <=> H+ + 2 HBr + Glutathione episulfonium ion (rxn04916; conditional)
H2O + Glutathione episulfonium ion <=> H+ + S-(2-Hydroxyethyl)glutathione (rxn04920; gapfilling)
NADPH + O2 + H+ + trans-3,4-Dihydro-3,4-dihydroxy-7,12-dimethylbenz[a]anthracene => H2O + NADP + (1aalpha,2beta,3alpha,11calpha)-1a,2,3,11c-Tetrahydro-6,11-dimethylbenzo[6,7]phenanthro[3,4-b]oxirene-2,3-diol (rxn16255; gapfilling)
NADPH + H+ + NNK (carcinogen) <=> NADP + 4-(Methylnitrosamino)-1-(3-pyridyl)-1-butanol (rxn16257; gapfilling)
NADPH + O2 + H+ + 4-(Methylnitrosamino)-1-(3-pyridyl)-1-butanol => H2O + NADP + 1-(Methylnitrosoamino)-4-(3-pyridinyl)-1,4-butanediol (rxn16261; gapfilling)
1-(Methylnitrosoamino)-4-(3-pyridinyl)-1,4-butanediol => N-nitrosomethanamine + 5-(3-Pyridyl)-2-hydroxytetrahydrofuran (rxn16271; gapfilling)
5-(3-Pyridyl)-2-hydroxytetrahydrofuran => gamma-Hydroxy-3-pyridinebutanoate (rxn16276; gapfilling)
NADPH + O2 + H+ + NNK (carcinogen) => H2O + NADP + 4-[(Hydroxymethyl)nitrosoamino]-1-(3-pyridinyl)-1-butanone (rxn16258; gapfilling)
4-[(Hydroxymethyl)nitrosoamino]-1-(3-pyridinyl)-1-butanone => Formaldehyde + 4-(Nitrosoamino)-1-(3-pyridinyl)-1-butanone (rxn16268; gapfilling)
4-(Nitrosoamino)-1-(3-pyridinyl)-1-butanone <=> N2 + 4-Hydroxy-1-(3-pyridinyl)-1-butanone (rxn16272; gapfilling)
4-Hydroxy-1-(3-pyridinyl)-1-butanone => 3-Succinoylpyridine (rxn16275; gapfilling)
NADPH + O2 + H+ + NNK (carcinogen) => H2O + NADP + 4-Hydroxy-4-(methylnitrosoamino)-1-(3-pyridinyl)-1-butanone (rxn16260; gapfilling)
4-Hydroxy-4-(methylnitrosoamino)-1-(3-pyridinyl)-1-butanone => 4-Oxo-1-(3-pyridyl)-1-butanone + N-nitrosomethanamine (rxn16270; gapfilling)
4-Oxo-1-(3-pyridyl)-1-butanone => 3-Succinoylpyridine (rxn16274; gapfilling)
NNK (carcinogen) <=> 4-(Methylnitrosamino)-1-(1-oxido-3-pyridinyl)-1-butanone (rxn16266; gapfilling)
NADPH + O2 + H+ + 7,12-Dimethylbenz[a]anthracene => H2O + NADP + 7-Hydroxymethyl-12-methylbenz[a]anthracene (rxn16278; gapfilling)
3-phosphoadenylylsulfate + 7-Hydroxymethyl-12-methylbenz[a]anthracene => Adenosine 3-5-bisphosphate + H+ + 7-Hydroxymethyl-12-methylbenz[a]anthracene sulfate (rxn16281; gapfilling)
NADPH + O2 + H+ + 7,12-Dimethylbenz[a]anthracene => H2O + NADP + 7,12-Dimethylbenz[a]anthracene 5,6-oxide (rxn16279; gapfilling)
H2O + 7,12-Dimethylbenz[a]anthracene 5,6-oxide <=> trans-5,6-Dihydro-5,6-dihydroxy-7,12-dimethylbenz[a]anthracene (rxn16280; gapfilling)
GSH + (1S,2R)-Naphthalene epoxide <=> (1S)-Hydroxy-(2S)-glutathionyl-1,2-dihydronaphthalene (rxn04811; conditional)
(1R,2S)-Naphthalene epoxide <=> 1-Naphthol (rxn04816; gapfilling)
(1S,2R)-Naphthalene epoxide <=> 1-Naphthol (rxn04817; gapfilling)
(1R,2S)-Naphthalene epoxide <=> 2-Naphthol (rxn04818; gapfilling)
NADPH + O2 + H+ + 2-Naphthol <=> H2O + NADP + 1,2-Naphthalenediol (rxn04827; conditional)
(1S,2R)-Naphthalene epoxide <=> 2-Naphthol (rxn04819; gapfilling)
H2O + (1R,2S)-Naphthalene epoxide <=> 1,2-Dihydronaphthalene-1,2-diol (rxn04820; conditional)
  requires: microsomal epoxide hydrolase (EC 3.3.2.9)
NADP + 1,2-Dihydronaphthalene-1,2-diol <=> NADPH + H+ + 1,2-Naphthalenediol (rxn04822; conditional)
  requires: trans-1,2-dihydrobenzene-1,2-diol dehydrogenase (EC 1.3.1.20)
H2O + (1S,2R)-Naphthalene epoxide <=> 1,2-Dihydronaphthalene-1,2-diol (rxn04821; conditional)
  requires: microsomal epoxide hydrolase (EC 3.3.2.9)
NADPH + O2 + H+ + 1,2-Dihydronaphthalene-1,2-diol <=> H2O + NADP + 1,2-Dihydroxy-3,4-epoxy-1,2,3,4-tetrahydronaphthalene (rxn04823; conditional)
GSH + 1-Nitronaphthalene-7,8-oxide <=> 1-Nitro-7-glutathionyl-8-hydroxy-7,8-dihydronaphthalene (rxn04831; conditional)
GSH + 1-Nitronaphthalene-5,6-oxide <=> 1-Nitro-5-glutathionyl-6-hydroxy-5,6-dihydronaphthalene (rxn04833; conditional)
H2O + 1-Nitronaphthalene-5,6-oxide <=> 1,2-Dihydro-5-nitro-1,2-naphthalenediol (rxn04834; conditional)
  requires: microsomal epoxide hydrolase (EC 3.3.2.9)
NADPH + O2 + H+ + Benzo[a]pyrene-7,8-diol <=> H2O + NADP + Benzo[a]pyrene-7,8-dihydrodiol-9,10-oxide (rxn04888; conditional)
  requires: unspecific monooxygenase (EC 1.14.14.1)
H2O + (1R,2S)-Naphthalene epoxide <=> cis-1,2-Dihydronaphthalene-1,2-diol (rxn15643; gapfilling)
H2O + (1R,2S)-Naphthalene epoxide <=> trans-1,2-Dihydronaphthalene-1,2-diol (rxn15644; gapfilling)
H2O + (1S,2R)-Naphthalene epoxide <=> cis-1,2-Dihydronaphthalene-1,2-diol (rxn15645; gapfilling)
NADP + cis-1,2-Dihydronaphthalene-1,2-diol => NADPH + H+ + 1,2-Naphthalenediol (rxn15647; gapfilling)
H2O + (1S,2R)-Naphthalene epoxide <=> trans-1,2-Dihydronaphthalene-1,2-diol (rxn15646; gapfilling)
NADP + trans-1,2-Dihydronaphthalene-1,2-diol => NADPH + H+ + 1,2-Naphthalenediol (rxn15648; gapfilling)
NADPH + O2 + H+ + cis-1,2-Dihydronaphthalene-1,2-diol => H2O + NADP + 1,2-Dihydroxy-3,4-epoxy-1,2,3,4-tetrahydronaphthalene (rxn15649; gapfilling)
NADPH + O2 + H+ + trans-1,2-Dihydronaphthalene-1,2-diol => H2O + NADP + 1,2-Dihydroxy-3,4-epoxy-1,2,3,4-tetrahydronaphthalene (rxn15650; gapfilling)
H2O + Benzo[a]pyrene-7,8-oxide <=> Benzo[a]pyrene-cis-7,8-dihydrodiol (rxn15651; gapfilling)
NADPH + O2 + H+ + Benzo[a]pyrene-cis-7,8-dihydrodiol => H2O + NADP + Benzo[a]pyrene-7,8-dihydrodiol-9,10-oxide (rxn15653; gapfilling)
NADPH + O2 + H+ + 4-(Methylnitrosamino)-1-(3-pyridyl)-1-butanol => H2O + NADP + alpha-[3-[(Hydroxymethyl)nitrosoamino]propyl]-3-pyridinemethanol (rxn16262; gapfilling)
alpha-[3-[(Hydroxymethyl)nitrosoamino]propyl]-3-pyridinemethanol => Formaldehyde + alpha-[3-(Nitrosoamino)propyl]-3-pyridinemethanol (rxn16269; gapfilling)
alpha-[3-(Nitrosoamino)propyl]-3-pyridinemethanol <=> N2 + 1-(3-Pyridinyl)-1,4-butanediol (rxn16273; gapfilling)
1-(3-Pyridinyl)-1,4-butanediol => gamma-Hydroxy-3-pyridinebutanoate (rxn16277; gapfilling)
UDPglucuronate + 4-(Methylnitrosamino)-1-(3-pyridyl)-1-butanol <=> UDP + H+ + 4-(Methylnitrosamino)-1-(3-pyridyl)-1-butanol glucuronide (rxn16263; gapfilling)
UDPglucuronate + 4-(Methylnitrosamino)-1-(3-pyridyl)-1-butanol <=> UDP + NNAL-N-glucuronide (rxn16264; gapfilling)
4-(Methylnitrosamino)-1-(3-pyridyl)-1-butanol <=> 4-(Methylnitrosamino)-1-(3-pyridyl-N-oxide)-1-butanol (rxn16267; gapfilling)

Name of this pathway: Metabolism of xenobiotics by cytochrome P450